Heme Biosynthesis in Homo sapiens
Subsystem of Bordbar2011_TissueSpecific-Myocyte_MetablicNetwork (BioModels MODEL1111070002), a genome-scale metabolic model of Homo sapiens. It holds 8 reactions and 17 genes.

reaction | equation | compartment | EC | gene rule | PMID
5-aminolevulinate synthase | Glycine + H+ + Succinyl-CoA -> 5-Amino-4-oxopentanoate + CO2 + CoA | mitochondrion | 2.3.1.37 | NM_001037969.1 or NM_000688.4 or NM_001037967.1 or NM_000032.2 or NM_001037968.1 or NM_199166.1 | -
Ferrochelatase, mitochondrial | Fe2+ + Protoporphyrin -> H+ + Protoheme | mitochondrion | 4.99.1.1 | NM_001012515.1 or NM_000140.2 | -
porphobilinogen synthase | 2 5-Amino-4-oxopentanoate -> H+ + 2 H2O + Porphobilinogen | cytoplasm | 4.2.1.24 | NM_000031.4 or NM_001003945.1 | -
hydroxymethylbilane synthase | H2O + 4 Porphobilinogen -> Hydroxymethylbilane + 4 Ammonium | cytoplasm | 2.5.1.61, 4.3.1.8 | NM_000190.3 or NM_001024382.1 | -
uroporphyrinogen-III synthase | Hydroxymethylbilane -> H2O + Uroporphyrinogen III | cytoplasm | 4.2.1.75 | NM_000375.1 | -
uroporphyrinogen decarboxylase (uroporphyrinogen III) | 4 H+ + Uroporphyrinogen III -> 4 CO2 + Coproporphyrinogen III | cytoplasm | 4.1.1.37 | NM_000374.3 | -
coproporphyrinogen oxidase | Coproporphyrinogen III + 2 H+ + O2 -> 2 CO2 + 2 H2O + Protoporphyrinogen IX | cytoplasm | 1.3.3.3 | NM_000097.4 | -
protoporphyrinogen oxidase | 1.5 O2 + Protoporphyrinogen IX -> 3 H2O + Protoporphyrin | cytoplasm | 1.3.3.4 | NM_000309.3 or NM_001122764.1 | -

Genes: NM_001037969.1, NM_000688.4, NM_001037967.1, NM_000032.2, NM_001037968.1, NM_199166.1, NM_000097.4, NM_001012515.1, NM_000140.2, NM_000190.3, NM_001024382.1, NM_000031.4, NM_001003945.1, NM_000309.3, NM_001122764.1, NM_000375.1, NM_000374.3